Organism: Homo sapiens
Source: HumanCyc (gene list; steps from MetaCyc)

Genes (6): MPPE1, PGAP1, PGAP2, PGAP3, PGAP4, PGAP6

This is the pathway glycosylphosphatidylinositol anchor modification (mammalia)

Identifier: PWY-8602
